Pathway figure: Akt-dependent and independent mechanisms of mTOR regulation in cancer
Paper: Akt-dependent and independent mechanisms of mTOR regulation in cancer. Regan M. Memmott, et al. Cell Signal. ;21(5):656-664. PMC2650010, Figure 3
Text mining of the figure suggests these Homo sapiens genes: TSC1, TSC2, RHEB, MTOR, MLST8

Caption: Because AMPK inhibits mTORC1 by direct and indirect mechanisms, drugs that activate AMPK could be effective in the treatment of cancer. The best-described AMPK activators (shown in bold) are metformin, AICAR, 2-DG, PIAs, and A-769662. Metformin is a biguanide widely prescribed for the treatment of type II diabetes, AICAR is an AMP mimetic, and 2-DG is a glucose analogue. These three drugs activate AMPK by mechanisms that are dependent upon the upstream kinase and tumor suppressor, LKB1. Conversely, the lipid-based Akt inhibitors, PIAs, activate AMPK independently of LKB1 (or Akt, not shown). However, cellular activation of AMPK by PIAs is dependent upon another upstream kinase, CaMKKβ. The thienepyridone A-769662 activates purified AMPK in vitro, and might also activate AMPK directly in cells.
